A KEGG ortholog group

Reactions catalysed:
* ATP + UMP <=> ADP + UDP (R00158)
* ATP + CMP <=> ADP + CDP (R00512)
* ATP + dCMP <=> ADP + dCDP (R01665)
* ATP + 5-Fluorouridine monophosphate <=> ADP + 5-Fluorouridine diphosphate (R11891)
* ATP + 5-Fluorodeoxyuridine monophosphate <=> ADP + 5-Fluorodeoxyuridine diphosphate (R11892)

Pathways:
* Pyrimidine metabolism (map00240)
* Drug metabolism - other enzymes (map00983)
* Metabolic pathways (map01100)
* Nucleotide metabolism (map01232)
* Biosynthesis of cofactors (map01240)

Modules:
* Pyrimidine ribonucleotide biosynthesis, UMP => UDP/UTP,CDP/CTP (M00052)

Functional classification:
* Enzymes > 2. Transferases > 2.7  Transferring phosphorus-containing groups > 2.7.4  Phosphotransferases with a phosphate group as acceptor > 2.7.4.14  UMP/CMP kinase

Name of this ortholog: UMP-CMP kinase
KEGG ortholog K13800
Symbol: CMPK1, UMPK
EC: 2.7.4.14

Genes in model organisms:
* Homo sapiens (human): CMPK1
* Mus musculus (house mouse): Cmpk1
* Drosophila melanogaster (fruit fly): Cmpk
* Caenorhabditis elegans (nematode): C29F7.3, F40F8.1
* Saccharomyces cerevisiae (budding yeast): URA6
* Arabidopsis thaliana (thale cress): AT3G60180, AT4G25280, PYR6
* Rattus norvegicus (rat): Cmpk1
* Danio rerio (zebrafish): cmpk1
* Schizosaccharomyces pombe (fission yeast): ura6
* Oryza sativa japonica (Japanese rice): 4330910, 4334909, OsJ_19856, ura6, 9267059

Cross-references:
* COG: COG0563
* GO: 0009041 0004127

References:
* Segura-Pena D et al. Substrate-induced conformational changes in human UMP/CMP kinase. J Biol Chem 279:33882-9 (2004) doi:10.1074/jbc.M401989200
* Zhou L et al. Cloning, expression in Escherichia coli, and characterization of Arabidopsis thaliana UMP/CMP kinase. Plant Physiol 117:245-54 (1998) PMID:9576794
